SynGO synapse annotation of Rpl27
GO-CAM causal activity model. Organism: Mus musculus.
Rationale: 14/5/2018 Pim rule: NAS_CPLX_1 rationale: Polyribosomes are present in dendritic spines (PMID:12165474, electron microscopy). RL27 is a generally accepted constituent of the ribosome. No functions of RL27 are known independent from the ribosomal complex. Inference to term 'ribosome (GO:0005840)' part_of 'postsynapse (GO:0098794)' is trivial. C_ref CC: PMID:12165474 (dendritic spine head) P_inf CC: SynGO ID #3161 P_inf CC additional: - Bayes et al.(2012), PMID:23071613, TableS1, prep:psd - Collins et al.(2006), PMID:16635246, consensus, prep:psd - Distler et al.(2014), PMID:25211037, Table S1, prep:synapse Complex membership: RL27 protein is a fixed member of the 60S ribosomal subunit complex. - Shown in crystal structure (PMID:28138070, see Fig.1, name: el27) - GO annotations to 'structural constituent of ribosome' (ISO and IEA). Experimental description: "In-depth protein profiling of the postsynaptic density from mouse hippocampus using data-independent acquisition proteomics."

Annotated activities:
1. activity of Rpl27 [author statement without traceable support: PMID 25211037]
   occurs in: ribosome (part of postsynapse) [PMID 25211037]

Gene products: Rpl27